Reaction: (Z)-1-(L-Cysteinylglycine-S-yl)-N-hydroxy-2-phenylethane-1-imine <=> Phenylacetothiohydroximate
KEGG reaction R13765

## Equation
(Z)-1-(L-Cysteinylglycine-S-yl)-N-hydroxy-2-phenylethane-1-imine <=> Phenylacetothiohydroximate
